C1c-C5a:*-*:C1a+C6a+O1a-C1a+C6a+O5a
KEGG reaction class RC00044 (atom-type changes at the reaction centre, the different atoms and the matched atoms)

## Substrate-product pairs
  Pyruvate / (S)-Lactate
  Pyruvate / (R)-Lactate
  Pyruvate / Lactate

## Reactions
  (S)-Lactate + Oxygen <=> Pyruvate + Hydrogen peroxide (R11996)
  (R)-Lactate + 2 Ferricytochrome c <=> Pyruvate + 2 Ferrocytochrome c + 2 H+ (R00197)
  Pyruvate + (R)-2-Hydroxyglutarate <=> (R)-Lactate + 2-Oxoglutarate (R11593)
  (R)-Lactate + Quinone <=> Pyruvate + Hydroquinone (R11591)
  (R)-Lactate + 2 Ferricytochrome c-553 <=> Pyruvate + 2 Ferrocytochrome c-553 + 2 H+ (R00198)
  (R)-Lactate + Acceptor <=> Pyruvate + Reduced acceptor (R00297)
  (S)-Lactate + Oxaloacetate <=> (S)-Malate + Pyruvate (R01447)
  (R)-Lactate + NAD+ <=> Pyruvate + NADH + H+ (R00704)
  (S)-Lactate + 2 NAD+ + 2 Reduced ferredoxin <=> Pyruvate + 2 NADH + 2 Oxidized ferredoxin (R13050)
  (R)-Lactate + 2 NAD+ + 2 Reduced ferredoxin <=> Pyruvate + 2 NADH + 2 Oxidized ferredoxin (R13049)
  (S)-Lactate + 2 Ferricytochrome c <=> Pyruvate + 2 Ferrocytochrome c + 2 H+ (R00196)
  (S)-Lactate + NAD+ <=> Pyruvate + NADH + H+ (R00703)
  Lactate + 2 NAD+ + 2 Reduced ferredoxin <=> Pyruvate + 2 NADH + 2 Oxidized ferredoxin (R11676)

## Pathways
  Glycolysis / Gluconeogenesis (rn00010)
  Pyruvate metabolism (rn00620)
  Metabolic pathways (rn01100)
  Biosynthesis of secondary metabolites (rn01110)
  Microbial metabolism in diverse environments (rn01120)

## Orthologs
  L-lactate dehydrogenase [EC:1.1.1.27] (K00016)
  L-lactate dehydrogenase (cytochrome) [EC:1.1.2.3] (K00101)
  D-lactate dehydrogenase (cytochrome) [EC:1.1.2.4] (K00102)
  D-lactate dehydrogenase (quinone) [EC:1.1.5.12] (K03777)
  D-lactate dehydrogenase [EC:1.1.1.28] (K03778)
  D-lactate dehydrogenase (K18930)
  (R)-2-hydroxyglutarate---pyruvate transhydrogenase [EC:1.1.99.40] (K21618)
  D-lactate dehydrogenase (acceptor) [EC:1.1.99.6] (K21836)
  lactate dehydrogenase (NAD+,ferredoxin) subunit LctD [EC:1.1.1.436] (K26113)
  lactate dehydrogenase (NAD+,ferredoxin) subunit LctC (K26114)
  lactate dehydrogenase (NAD+,ferredoxin) subunit LctB (K26115)
  L-lactate dehydrogenase (quinone) [EC:1.1.5.15] (K29125)
